Benzoate degradation in Escherichia coli UM146
Subsystem of iUMN146_1321, a genome-scale metabolic model of Escherichia coli UM146. It holds 1 reaction and 1 gene.

1. 3-oxoadipyl-CoA thiolase (3OXCOAT), EC 2.3.1.16, 2.3.1.174
   CoA + 3-Oxoadipyl-CoA -> Acetyl-CoA + Succinyl-CoA  (cytosol)
   Genes: UM146_02205